Prss1: innate immunity interactions
Curated in InnateDB. Organism: Mus musculus.

Prss1 interacts with Hdac1 (physical association; Prss1 dna). chromatin immunoprecipitation assays, stem cell, blastocyst, PMID 16940178
Prss1 interacts with Hdac2 (physical association; Prss1 dna). chromatin immunoprecipitation assays, stem cell, blastocyst, PMID 16940178